Organism: Homo sapiens
Source: CORUM
Cell line: human 293 and HS683 cells; transfected CHO cells
Purification: coimmunoprecipitation
Reference: PMID 9223340

Subunits (2):
- PSEN1 (presenilin 1): Presenilin-1
- APP (amyloid beta precursor protein): Amyloid-beta precursor protein

Complex: APP-PSEN1 complex
Mutations in the presenilin 1 (PS1) and presenilin 2 (PS2) genes increase the production of the highly amyloidogenic 42-residue form of amyloid beta-protein (Abeta42) in a variety of cell lines and transgenic mice. APP-PS complexes were recovered from human 293 and HS683 cells. APP was consistently found to coimmunoprecipitate with PS1 or PS2 proteins. Full maturation of APP was not required for the interaction; most APP molecules complexed with PS were solely N-glycosylated. Such complexes exist under physiological conditions. Treatment of cells with brefeldin A or incubation at 20 degrees C did not block complex formation, suggesting that the association between APP and PS occurs in part in the endoplasmic reticulum. Complex formation was detected for both wt and mutant PS and APP proteins. Deletion of the APP C-terminal domain did not abrogate complex formation, suggesting that the interaction does not occur in the cytoplasmic domains of the proteins. APP or presenilin proteins carrying familial AD-linked missense mutations still can form complexes.
Synonyms: APP-PS1 complex
Functions: amyloid-beta binding; amyloid-beta formation; amyloid precursor protein catabolic process
Disease: APP and PSEN are involved in Alzheimer's disease.
Drugs: Aducanumab reduced brain amyloid-beta plaques in a time- and dose-dependent manner and a slowed decline in cognition in the high-dose treated group. It has been the first drug targeting the AD pathologic hallmark and has effectively reduced the clinical progression of the disease, however, was only effective in the mild or early stages of AD (PMID: 36775284). Lecanemab (Leqembi) did not slow cognitive decline in APOE4 carriers; rather, it enhanced the decline in study participants with 2 APOE4 genes (PMID: 37676096).
